Ortholog: DNA nucleotidylexotransferase
KEGG ortholog K00977
Symbol: DNTT
EC: 2.7.7.31

[Pathways]
- Non-homologous end-joining (map03450)
- Hematopoietic cell lineage (map04640)

[Functional classification]
- KEGG Orthology (KO) > Brite Hierarchies > Protein families: genetic information processing > DNA repair and recombination proteins
- Enzymes > 2. Transferases > 2.7  Transferring phosphorus-containing groups > 2.7.7  Nucleotidyltransferases > 2.7.7.31  DNA nucleotidylexotransferase
- DNA repair and recombination proteins > Eukaryotic type > DSBR (double strand breaks repair) > NHEJ (non-homologous end-joining) > X-family DNA polymerases

[Genes in model organisms]
- Homo sapiens (human): DNTT
- Mus musculus (house mouse): Dntt
- Rattus norvegicus (rat): Dntt
- Danio rerio (zebrafish): dntt

[Cross-references]
- GO: 0003912

[References]
- Moon AF et al. The X family portrait: structural insights into biological functions of X family polymerases. DNA Repair (Amst) 6:1709-25 (2007) doi:10.1016/j.dnarep.2007.05.009
- Mahajan KN and Mitchell BS. Role of human Pso4 in mammalian DNA repair and association with terminal deoxynucleotidyl transferase. Proc Natl Acad Sci U S A 100:10746-51 (2003) doi:10.1073/pnas.1631060100
